MNXR178888: TRANS-RXNAVI-26524.ce.brachyexp.CPD-8939_CPD-8939

Reaction: PMF (MNXM01) [side 1] + agarotetraose (MNXM148864) [side 1] = PMF (MNXM01) [side 2] + agarotetraose (MNXM148864) [side 2]
Mass and charge balanced. Transport between compartments.
Compounds:
- PMF (MNXM01; mnx:PMF), H, charge 1, SMILES [H+]
- agarotetraose (MNXM148864; metacycM:CPD-8939), C24H38O19, charge 0, SMILES OC[C@H]1O[C@@H](O[C@H]2[C@H]3OC[C@@H]2O[C@@H](O[C@H]2[C@@H](O)[C@@H](CO)O[C@@H](O[C@H]4[C@H]5OC[C@@H]4O[C@@H](O)[C@H]5O)[C@@H]2O)[C@H]3O)[C@H](O)[C@@H](O)[C@H]1O

The same reaction in each source database:
- ModelSEED rxn29602 (TRANS-RXNAVI-26524.ce.brachyexp.CPD-8939_CPD-8939): H+ [outside] + agarotetraose [outside] = H+ [inside] + agarotetraose [inside]
